Mastadenovirus packaging protein 1
KEGG ortholog K26010
Symbol: IVa2

## Pathways
* Virion - Adenovirus (map03267)

## Functional classification
* KEGG Orthology (KO) > Brite Hierarchies > Viral protein families > Viral proteins
* Viral proteins > dsDNA viruses > Human adenovirus

## References
* Gingeras TR et al. Nucleotide sequences from the adenovirus-2 genome. J Biol Chem 257:13475-91 (1982) PMID:7142161
* Christensen JB et al. Presence of the adenovirus IVa2 protein at a single vertex of the mature virion. J Virol 82:9086-93 (2008) PMID:18614642
